Organism: Homo sapiens

Regulation collected from pathway and interaction resources:
- SAR1A (Small COPII coat GTPase SAR1A) activates [this gene product] [SIGNOR; PMID 30605680]
- AR (Androgen receptor) regulates transcription of [this gene product] [HTRIdb; PMID 20610535]
- FOXP3 (Forkhead box protein P3) regulates transcription of [this gene product] [HTRIdb; PMID 20554955]
- hsa-miR-605-5p targets the mRNA of [this gene product] [miRTarBase; PMID 19336450]
- Binding partners, no direction known: LMO4 [HPRD, SPIKE; PMID 15231748]; SEC23A [HINT, HuRI, IntAct; PMID 18843296, 27551091, 33961781, 35271311]; SEC23B [HINT, HPRD, HuRI, IntAct, SPIKE; PMID 33961781, 35271311, 16189514, 21516116, 25416956, 31515488]

Intercellular roles and location: intracellular

Target: SEC24D
Identifier: O94855
Protein name: Protein transport protein Sec24D